3,5-bis(2-fluorobenzylidene)piperidin-4-one
Homo sapiens, Comparative Toxicogenomics Database, MeSH C524042

3,5-bis(2-fluorobenzylidene)piperidin-4-one results in decreased expression of protein:
- CCNB1, CCND1, CDC25C, CDK1, MDM2 (PMID 17684018)
- CDH2, HMGA2, VIM (PMID 25725129)
- ARNT (PMID 18682687)

3,5-bis(2-fluorobenzylidene)piperidin-4-one results in decreased phosphorylation of protein:
- PTK2, RHOA, SRC, STAT3 (PMID 25725129)
- AKT1, MAPK1, MAPK3 (PMID 17684018)

3,5-bis(2-fluorobenzylidene)piperidin-4-one results in increased cleavage of protein:
- CASP3, CASP7, CASP8, PARP1 (PMID 17684018)

3,5-bis(2-fluorobenzylidene)piperidin-4-one results in increased expression of protein:
- CDKN1A, FASLG (PMID 17684018)
- CDH1 (PMID 25725129)

3,5-bis(2-fluorobenzylidene)piperidin-4-one results in decreased expression of mRNA:
- HMGA2 (PMID 25725129)

3,5-bis(2-fluorobenzylidene)piperidin-4-one results in increased expression of mRNA:
- MIR33B (PMID 25725129)

3,5-bis(2-fluorobenzylidene)piperidin-4-one results in increased ubiquitination of protein:
- PTEN (PMID 17684018)

3,5-bis(2-fluorobenzylidene)piperidin-4-one results in increased ubiquitination of protein modified form:
- PTEN (PMID 17684018)

Interactions in context:
- 3,5-bis(2-fluorobenzylidene)piperidin-4-one inhibits the reaction [Oxygen deficiency results in increased expression of AKT1 mRNA] (PMID 23452621)
- PTEN protein affects the reaction [3,5-bis(2-fluorobenzylidene)piperidin-4-one results in decreased phosphorylation of AKT1 protein] (PMID 17684018)
- 3,5-bis(2-fluorobenzylidene)piperidin-4-one inhibits the reaction [Oxygen deficiency results in increased expression of AKT2 protein] (PMID 23452621)
- 3,5-bis(2-fluorobenzylidene)piperidin-4-one inhibits the reaction [Oxygen deficiency results in increased expression of AKT2 protein modified form] (PMID 23452621)
- 3,5-bis(2-fluorobenzylidene)piperidin-4-one inhibits the reaction [Lipopolysaccharides results in increased expression of AQP1 mRNA] (PMID 24028651)
- 3,5-bis(2-fluorobenzylidene)piperidin-4-one inhibits the reaction [Lipopolysaccharides results in increased expression of AQP1 protein] (PMID 24028651)
- 3,5-bis(2-fluorobenzylidene)piperidin-4-one inhibits the reaction [Oxygen deficiency results in increased expression of ATF1 mRNA] (PMID 23452621)
- 3,5-bis(2-fluorobenzylidene)piperidin-4-one inhibits the reaction [Oxygen deficiency results in increased expression of BCL10 mRNA] (PMID 23452621)
- 3,5-bis(2-fluorobenzylidene)piperidin-4-one inhibits the reaction [Oxygen deficiency results in increased expression of BCL2L1 mRNA] (PMID 23452621)
- 3,5-bis(2-fluorobenzylidene)piperidin-4-one inhibits the reaction [Oxygen deficiency results in increased expression of BCL3 mRNA] (PMID 23452621)
- 3,5-bis(2-fluorobenzylidene)piperidin-4-one inhibits the reaction [Oxygen deficiency results in increased expression of BIRC2 protein] (PMID 23452621)
- 3,5-bis(2-fluorobenzylidene)piperidin-4-one inhibits the reaction [Oxygen deficiency results in increased expression of BIRC5 protein] (PMID 23452621)
- 3,5-bis(2-fluorobenzylidene)piperidin-4-one inhibits the reaction [Oxygen deficiency results in increased expression of CASP1 mRNA] (PMID 23452621)
- benzyloxycarbonylvalyl-alanyl-aspartyl fluoromethyl ketone inhibits the reaction [3,5-bis(2-fluorobenzylidene)piperidin-4-one results in increased cleavage of CASP3 protein] (PMID 17684018)
- PTEN protein affects the reaction [3,5-bis(2-fluorobenzylidene)piperidin-4-one results in increased cleavage of CASP3 protein] (PMID 17684018)
- benzyloxycarbonylvalyl-alanyl-aspartyl fluoromethyl ketone inhibits the reaction [3,5-bis(2-fluorobenzylidene)piperidin-4-one results in increased cleavage of CASP7 protein] (PMID 17684018)
- PTEN protein affects the reaction [3,5-bis(2-fluorobenzylidene)piperidin-4-one results in increased cleavage of CASP7 protein] (PMID 17684018)
- 3,5-bis(2-fluorobenzylidene)piperidin-4-one inhibits the reaction [Oxygen deficiency results in increased expression of CASP8 mRNA] (PMID 23452621)
- HMGA2 protein inhibits the reaction [3,5-bis(2-fluorobenzylidene)piperidin-4-one results in increased expression of CDH1 protein] (PMID 25725129)
- MIR33B mRNA affects the reaction [3,5-bis(2-fluorobenzylidene)piperidin-4-one results in increased expression of CDH1 protein] (PMID 25725129)
- HMGA2 protein inhibits the reaction [3,5-bis(2-fluorobenzylidene)piperidin-4-one results in decreased expression of CDH2 protein] (PMID 25725129)
- MIR33B mRNA affects the reaction [3,5-bis(2-fluorobenzylidene)piperidin-4-one results in decreased expression of CDH2 protein] (PMID 25725129)
- PTEN protein affects the reaction [3,5-bis(2-fluorobenzylidene)piperidin-4-one results in increased expression of CDKN1A protein] (PMID 17684018)
- 3,5-bis(2-fluorobenzylidene)piperidin-4-one inhibits the reaction [Oxygen deficiency results in increased expression of CFLAR mRNA] (PMID 23452621)
- 3,5-bis(2-fluorobenzylidene)piperidin-4-one inhibits the reaction [Lipopolysaccharides results in increased secretion of CXCL8 protein] (PMID 24028651)
- 3,5-bis(2-fluorobenzylidene)piperidin-4-one inhibits the reaction [Oxygen deficiency results in increased expression of CXCL8 mRNA] (PMID 23452621)
- 3,5-bis(2-fluorobenzylidene)piperidin-4-one inhibits the reaction [Oxygen deficiency results in increased expression of EDARADD mRNA] (PMID 23452621)
- 3,5-bis(2-fluorobenzylidene)piperidin-4-one inhibits the reaction [Oxygen deficiency results in increased expression of ELK1 mRNA] (PMID 23452621)
- 3,5-bis(2-fluorobenzylidene)piperidin-4-one inhibits the reaction [Oxygen deficiency results in increased expression of F2R mRNA] (PMID 23452621)
- 3,5-bis(2-fluorobenzylidene)piperidin-4-one inhibits the reaction [Oxygen deficiency results in increased expression of FADD mRNA] (PMID 23452621)
- 3,5-bis(2-fluorobenzylidene)piperidin-4-one inhibits the reaction [Oxygen deficiency results in increased expression of FASLG mRNA] (PMID 23452621)
- 3,5-bis(2-fluorobenzylidene)piperidin-4-one inhibits the reaction [Oxygen deficiency results in increased expression of FOS mRNA] (PMID 23452621)
- 3,5-bis(2-fluorobenzylidene)piperidin-4-one inhibits the reaction [Oxygen deficiency results in increased expression of GJA1 mRNA] (PMID 23452621)
- 3,5-bis(2-fluorobenzylidene)piperidin-4-one results in decreased expression of and results in decreased activity of HIF1A protein (PMID 18682687)
- VHL protein promotes the reaction [3,5-bis(2-fluorobenzylidene)piperidin-4-one results in decreased expression of HIF1A protein] (PMID 18682687)
- HMGA2 protein inhibits the reaction [3,5-bis(2-fluorobenzylidene)piperidin-4-one results in decreased expression of VIM protein] (PMID 25725129)
- HMGA2 protein inhibits the reaction [3,5-bis(2-fluorobenzylidene)piperidin-4-one results in decreased phosphorylation of STAT3 protein] (PMID 25725129)
- MIR33B mRNA affects the reaction [3,5-bis(2-fluorobenzylidene)piperidin-4-one results in decreased expression of HMGA2 mRNA] (PMID 25725129)
- 3,5-bis(2-fluorobenzylidene)piperidin-4-one inhibits the reaction [Oxygen deficiency results in increased expression of HMOX1 mRNA] (PMID 23452621)
- 3,5-bis(2-fluorobenzylidene)piperidin-4-one inhibits the reaction [Oxygen deficiency results in increased expression of IFNA1 mRNA] (PMID 23452621)
- 3,5-bis(2-fluorobenzylidene)piperidin-4-one inhibits the reaction [Oxygen deficiency results in increased expression of IFNG mRNA] (PMID 23452621)
- 3,5-bis(2-fluorobenzylidene)piperidin-4-one inhibits the reaction [Oxygen deficiency results in increased expression of IKBKB mRNA] (PMID 23452621)
- 3,5-bis(2-fluorobenzylidene)piperidin-4-one inhibits the reaction [Oxygen deficiency results in increased expression of IKBKG mRNA] (PMID 23452621)
- 3,5-bis(2-fluorobenzylidene)piperidin-4-one inhibits the reaction [Oxygen deficiency results in increased expression of IL10 mRNA] (PMID 23452621)
- 3,5-bis(2-fluorobenzylidene)piperidin-4-one inhibits the reaction [Oxygen deficiency results in increased expression of IL12A mRNA] (PMID 23452621)
- 3,5-bis(2-fluorobenzylidene)piperidin-4-one inhibits the reaction [Oxygen deficiency results in increased expression of IL12B mRNA] (PMID 23452621)
- 3,5-bis(2-fluorobenzylidene)piperidin-4-one inhibits the reaction [Oxygen deficiency results in increased expression of IRAK1 mRNA] (PMID 23452621)
- 3,5-bis(2-fluorobenzylidene)piperidin-4-one inhibits the reaction [Oxygen deficiency results in increased expression of IRAK2 mRNA] (PMID 23452621)
- 3,5-bis(2-fluorobenzylidene)piperidin-4-one inhibits the reaction [Oxygen deficiency results in increased expression of JUN mRNA] (PMID 23452621)
- 3,5-bis(2-fluorobenzylidene)piperidin-4-one inhibits the reaction [Oxygen deficiency results in increased expression of LTBR mRNA] (PMID 23452621)
- 3,5-bis(2-fluorobenzylidene)piperidin-4-one inhibits the reaction [Oxygen deficiency results in increased expression of MAP3K1 mRNA] (PMID 23452621)
- MIR33B mRNA affects the reaction [3,5-bis(2-fluorobenzylidene)piperidin-4-one results in decreased expression of VIM protein] (PMID 25725129)
- MIR33B mRNA affects the reaction [3,5-bis(2-fluorobenzylidene)piperidin-4-one results in decreased phosphorylation of PTK2 protein] (PMID 25725129)
- MIR33B mRNA affects the reaction [3,5-bis(2-fluorobenzylidene)piperidin-4-one results in decreased phosphorylation of RHOA protein] (PMID 25725129)
- MIR33B mRNA affects the reaction [3,5-bis(2-fluorobenzylidene)piperidin-4-one results in decreased phosphorylation of SRC protein] (PMID 25725129)
- MIR33B mRNA affects the reaction [3,5-bis(2-fluorobenzylidene)piperidin-4-one results in decreased phosphorylation of STAT3 protein] (PMID 25725129)
- 3,5-bis(2-fluorobenzylidene)piperidin-4-one inhibits the reaction [Oxygen deficiency results in increased expression of MMP7 mRNA] (PMID 23452621)
- 3,5-bis(2-fluorobenzylidene)piperidin-4-one inhibits the reaction [Tetradecanoylphorbol Acetate results in increased expression of and results in increased activity of MMP9 protein] (PMID 36413041)
- 3,5-bis(2-fluorobenzylidene)piperidin-4-one inhibits the reaction [Tetradecanoylphorbol Acetate results in increased expression of MMP9 mRNA] (PMID 36413041)
- SB 203580 promotes the reaction [3,5-bis(2-fluorobenzylidene)piperidin-4-one inhibits the reaction [Tetradecanoylphorbol Acetate results in increased activity of MMP9 protein]] (PMID 36413041)
- 3,5-bis(2-fluorobenzylidene)piperidin-4-one inhibits the reaction [Oxygen deficiency results in increased expression of MYD88 mRNA] (PMID 23452621)
- [3,5-bis(2-fluorobenzylidene)piperidin-4-one co-treated with Oxygen deficiency] results in decreased expression of NAIP protein (PMID 23452621)
- 3,5-bis(2-fluorobenzylidene)piperidin-4-one inhibits the reaction [Oxygen deficiency affects the localization of NFKB1 protein] (PMID 23452621)
- 3,5-bis(2-fluorobenzylidene)piperidin-4-one inhibits the reaction [Oxygen deficiency results in increased expression of NFKBIA mRNA] (PMID 23452621)
- 3,5-bis(2-fluorobenzylidene)piperidin-4-one inhibits the reaction [Oxygen deficiency results in increased phosphorylation of NFKBIA protein] (PMID 23452621)
- 3,5-bis(2-fluorobenzylidene)piperidin-4-one inhibits the reaction [Oxygen deficiency results in increased expression of NLRP12 mRNA] (PMID 23452621)
- 3,5-bis(2-fluorobenzylidene)piperidin-4-one inhibits the reaction [Oxygen deficiency results in increased expression of NOD1 mRNA] (PMID 23452621)
- 3,5-bis(2-fluorobenzylidene)piperidin-4-one inhibits the reaction [Oxygen deficiency results in increased expression of NOS3 protein] (PMID 23452621)
- 3,5-bis(2-fluorobenzylidene)piperidin-4-one inhibits the reaction [Oxygen deficiency results in increased expression of NOS3 protein modified form] (PMID 23452621)
- benzyloxycarbonylvalyl-alanyl-aspartyl fluoromethyl ketone inhibits the reaction [3,5-bis(2-fluorobenzylidene)piperidin-4-one results in increased cleavage of PARP1 protein] (PMID 17684018)
- PTEN protein affects the reaction [3,5-bis(2-fluorobenzylidene)piperidin-4-one results in increased cleavage of PARP1 protein] (PMID 17684018)
- 3,5-bis(2-fluorobenzylidene)piperidin-4-one results in increased expression of and results in increased phosphorylation of PTEN protein (PMID 17684018)
- PTEN protein affects the reaction [3,5-bis(2-fluorobenzylidene)piperidin-4-one results in increased expression of TP53 protein] (PMID 17684018)
- 3,5-bis(2-fluorobenzylidene)piperidin-4-one inhibits the reaction [Oxygen deficiency results in increased expression of REL mRNA] (PMID 23452621)
- 3,5-bis(2-fluorobenzylidene)piperidin-4-one inhibits the reaction [Oxygen deficiency affects the localization of RELA protein] (PMID 23452621)
- 3,5-bis(2-fluorobenzylidene)piperidin-4-one inhibits the reaction [Oxygen deficiency results in increased expression of RELA mRNA] (PMID 23452621)
- 3,5-bis(2-fluorobenzylidene)piperidin-4-one inhibits the reaction [Oxygen deficiency results in increased expression of RELB mRNA] (PMID 23452621)
- 3,5-bis(2-fluorobenzylidene)piperidin-4-one inhibits the reaction [Oxygen deficiency results in increased expression of RIPK1 mRNA] (PMID 23452621)
- 3,5-bis(2-fluorobenzylidene)piperidin-4-one inhibits the reaction [Oxygen deficiency results in increased expression of SELL mRNA] (PMID 23452621)
- 3,5-bis(2-fluorobenzylidene)piperidin-4-one inhibits the reaction [Oxygen deficiency results in increased expression of SOD2 protein] (PMID 23452621)
- 3,5-bis(2-fluorobenzylidene)piperidin-4-one inhibits the reaction [Oxygen deficiency results in increased expression of TBK1 mRNA] (PMID 23452621)
- 3,5-bis(2-fluorobenzylidene)piperidin-4-one inhibits the reaction [Oxygen deficiency results in increased expression of TICAM1 mRNA] (PMID 23452621)
- 3,5-bis(2-fluorobenzylidene)piperidin-4-one inhibits the reaction [Oxygen deficiency results in increased expression of TICAM2 mRNA] (PMID 23452621)
- 3,5-bis(2-fluorobenzylidene)piperidin-4-one inhibits the reaction [Oxygen deficiency results in increased expression of TLR1 mRNA] (PMID 23452621)
- 3,5-bis(2-fluorobenzylidene)piperidin-4-one inhibits the reaction [Oxygen deficiency results in increased expression of TLR2 mRNA] (PMID 23452621)
- 3,5-bis(2-fluorobenzylidene)piperidin-4-one inhibits the reaction [Oxygen deficiency results in increased expression of TNF protein] (PMID 23452621)
- 3,5-bis(2-fluorobenzylidene)piperidin-4-one inhibits the reaction [Oxygen deficiency results in increased expression of TNFRSF10A mRNA] (PMID 23452621)
- 3,5-bis(2-fluorobenzylidene)piperidin-4-one inhibits the reaction [Oxygen deficiency results in increased expression of TNFRSF10B mRNA] (PMID 23452621)
- 3,5-bis(2-fluorobenzylidene)piperidin-4-one inhibits the reaction [Oxygen deficiency results in increased expression of TNFRSF1A mRNA] (PMID 23452621)
- 3,5-bis(2-fluorobenzylidene)piperidin-4-one inhibits the reaction [Oxygen deficiency results in increased expression of TNFSF10 mRNA] (PMID 23452621)
- 3,5-bis(2-fluorobenzylidene)piperidin-4-one inhibits the reaction [Oxygen deficiency results in increased expression of TNFSF14 mRNA] (PMID 23452621)
- 3,5-bis(2-fluorobenzylidene)piperidin-4-one results in increased expression of and results in increased phosphorylation of TP53 protein (PMID 17684018)

Effects on cell and tissue processes:
- 3,5-bis(2-fluorobenzylidene)piperidin-4-one results in increased apoptotic process, in Ovary, Cell Line, Tumor (PMID 17684018)
- [3,5-bis(2-fluorobenzylidene)piperidin-4-one results in increased apoptotic process] which results in increased G0 to G1 transition, in Ovary, Cell Line, Tumor (PMID 17684018)
- benzyloxycarbonylvalyl-alanyl-aspartyl fluoromethyl ketone inhibits the reaction [3,5-bis(2-fluorobenzylidene)piperidin-4-one results in increased apoptotic process], in Ovary, Cell Line, Tumor (PMID 17684018)
- PTEN protein affects the reaction [3,5-bis(2-fluorobenzylidene)piperidin-4-one results in increased apoptotic process], in Ovary, Cell Line, Tumor (PMID 17684018)
- 3,5-bis(2-fluorobenzylidene)piperidin-4-one inhibits the reaction [Tetradecanoylphorbol Acetate results in increased cell chemotaxis], in Cervix Uteri, Cell Line, Tumor (PMID 36413041)
- 3,5-bis(2-fluorobenzylidene)piperidin-4-one inhibits the reaction [Tetradecanoylphorbol Acetate results in increased cell chemotaxis], in HeLa Cells (PMID 36413041)
- 3,5-bis(2-fluorobenzylidene)piperidin-4-one inhibits the reaction [Tetradecanoylphorbol Acetate results in increased cell migration], in HeLa Cells (PMID 36413041)
- 3,5-bis(2-fluorobenzylidene)piperidin-4-one inhibits the reaction [Tetradecanoylphorbol Acetate results in increased cell migration], in Cervix Uteri, Cell Line, Tumor (PMID 36413041)
- 3,5-bis(2-fluorobenzylidene)piperidin-4-one results in decreased cell population proliferation, in Skin, Cell Line, Tumor (PMID 25725129)
- 3,5-bis(2-fluorobenzylidene)piperidin-4-one promotes the reaction [PTEN protein results in decreased cellular metabolic process], in Ovary, Cell Line, Tumor (PMID 17684018)
- 3,5-bis(2-fluorobenzylidene)piperidin-4-one results in decreased cellular metabolic process, in Ovary, Cell Line, Tumor (PMID 17684018)
- 3,5-bis(2-fluorobenzylidene)piperidin-4-one inhibits the reaction [Oxygen deficiency affects cellular response to hypoxia], in MCF-7 Cells (PMID 23452621)
- 3,5-bis(2-fluorobenzylidene)piperidin-4-one affects cellular response to ionizing radiation, in MCF-7 Cells (PMID 23452621)
- 3,5-bis(2-fluorobenzylidene)piperidin-4-one results in decreased cytoplasmic microtubule organization, in MCF-7 Cells (PMID 18682687)
- 3,5-bis(2-fluorobenzylidene)piperidin-4-one results in decreased cytoplasmic microtubule organization, in PC-3 Cells (PMID 18682687)
- 3,5-bis(2-fluorobenzylidene)piperidin-4-one results in increased epithelial to mesenchymal transition, in Skin, Cell Line, Tumor (PMID 25725129)
- HMGA2 protein inhibits the reaction [3,5-bis(2-fluorobenzylidene)piperidin-4-one results in increased epithelial to mesenchymal transition], in Skin, Cell Line, Tumor (PMID 25725129)
- MIR33B mRNA affects the reaction [3,5-bis(2-fluorobenzylidene)piperidin-4-one results in increased epithelial to mesenchymal transition], in Skin, Cell Line, Tumor (PMID 25725129)
- 3,5-bis(2-fluorobenzylidene)piperidin-4-one results in decreased focal adhesion assembly, in Skin, Cell Line, Tumor (PMID 25725129)
- HMGA2 protein inhibits the reaction [3,5-bis(2-fluorobenzylidene)piperidin-4-one results in decreased focal adhesion assembly], in Skin, Cell Line, Tumor (PMID 25725129)
- MIR33B mRNA affects the reaction [3,5-bis(2-fluorobenzylidene)piperidin-4-one results in decreased focal adhesion assembly], in Skin, Cell Line, Tumor (PMID 25725129)
- [3,5-bis(2-fluorobenzylidene)piperidin-4-one affects mitotic cell cycle process] which results in increased G2/M transition of mitotic cell cycle, in Ovary, Cell Line, Tumor (PMID 17684018)
- PTEN protein affects the reaction [[3,5-bis(2-fluorobenzylidene)piperidin-4-one affects mitotic cell cycle process] which results in increased G2/M transition of mitotic cell cycle], in Ovary, Cell Line, Tumor (PMID 17684018)
- 3,5-bis(2-fluorobenzylidene)piperidin-4-one results in decreased mitotic cell cycle, in MCF-7 Cells (PMID 18682687)
- 3,5-bis(2-fluorobenzylidene)piperidin-4-one affects mitotic cell cycle process, in Ovary, Cell Line, Tumor (PMID 17684018)
- 3,5-bis(2-fluorobenzylidene)piperidin-4-one affects negative regulation of I-kappaB kinase/NF-kappaB signaling, in MCF-7 Cells (PMID 23452621)
- 3,5-bis(2-fluorobenzylidene)piperidin-4-one affects negative regulation of NF-kappaB transcription factor activity, in MCF-7 Cells (PMID 23452621)
- [3,5-bis(2-fluorobenzylidene)piperidin-4-one co-treated with Oxygen deficiency] affects positive regulation of cell death, in MCF-7 Cells (PMID 23452621)
- 3,5-bis(2-fluorobenzylidene)piperidin-4-one inhibits the reaction [Oxygen deficiency affects positive regulation of I-kappaB phosphorylation], in MCF-7 Cells (PMID 23452621)
- 3,5-bis(2-fluorobenzylidene)piperidin-4-one inhibits the reaction [Lipopolysaccharides affects positive regulation of interleukin-8 production], in Granulocytes, Cells, Cultured (PMID 24028651)
- 3,5-bis(2-fluorobenzylidene)piperidin-4-one inhibits the reaction [Oxygen deficiency affects positive regulation of NIK/NF-kappaB signaling], in MCF-7 Cells (PMID 23452621)
- 3,5-bis(2-fluorobenzylidene)piperidin-4-one results in decreased stress fiber assembly, in Skin, Cell Line, Tumor (PMID 25725129)
- HMGA2 protein inhibits the reaction [3,5-bis(2-fluorobenzylidene)piperidin-4-one results in decreased stress fiber assembly], in Skin, Cell Line, Tumor (PMID 25725129)
- MIR33B mRNA affects the reaction [3,5-bis(2-fluorobenzylidene)piperidin-4-one results in decreased stress fiber assembly], in Skin, Cell Line, Tumor (PMID 25725129)
- 3,5-bis(2-fluorobenzylidene)piperidin-4-one results in decreased wound healing, in Skin, Cell Line, Tumor (PMID 25725129)
- HMGA2 protein inhibits the reaction [3,5-bis(2-fluorobenzylidene)piperidin-4-one results in decreased wound healing], in Skin, Cell Line, Tumor (PMID 25725129)
